Pentose phosphate pathway in Photorhabdus laumondii subsp. laumondii (strain DSM 15139 / CIP 105565 / TT01) (Photorhabdus luminescens subsp. laumondii)

Class: Carbohydrate degradation

Sub-pathway: D-ribose 5-phosphate from D-ribulose 5-phosphate (non-oxidative stage)
Step 1 of 1: Ribose-5-phosphate isomerase A, gene rpiA (plu3606), UniProt Q7N189, EC 5.3.1.6
  aldehydo-D-ribose 5-phosphate = D-ribulose 5-phosphate [RHEA:14657]
  Function: Catalyzes the reversible conversion of ribose-5-phosphate to ribulose 5-phosphate.
  Evidence for the pathway: by sequence model

Sub-pathway: D-glyceraldehyde 3-phosphate and beta-D-fructose 6-phosphate from D-ribose 5-phosphate and D-xylulose 5-phosphate (non-oxidative stage)
Step 2 of 3: Transaldolase, gene tal (plu0568), UniProt Q7N8Z1, EC 2.2.1.2
  D-sedoheptulose 7-phosphate + D-glyceraldehyde 3-phosphate = D-erythrose 4-phosphate + beta-D-fructose 6-phosphate [RHEA:17053]
  Location: Cytoplasm
  Evidence for the pathway: by sequence model

Sub-pathway: D-ribulose 5-phosphate from D-glucose 6-phosphate (oxidative stage)
Step 2 of 3: 6-phosphogluconolactonase, gene pgl (plu1480), UniProt Q7N6R1, EC 3.1.1.31
  6-phospho-D-glucono-1,5-lactone + H2O = 6-phospho-D-gluconate + H(+) [RHEA:12556]
  Evidence for the pathway: by sequence model
